Pathway: UMP biosynthesis via de novo pathway
Organism: Natranaerobius thermophilus (strain ATCC BAA-1301 / DSM 18059 / JW/NM-WN-LF)

Class: Pyrimidine metabolism

Sub-pathway: (S)-dihydroorotate from bicarbonate
Step 1 of 3: Carbamoyl phosphate synthase large chain, gene carB (Nther_2446), UniProt B2A170, EC 6.3.4.16, 6.3.5.5
  hydrogencarbonate + L-glutamine + 2 ATP + H2O = carbamoyl phosphate + L-glutamate + 2 ADP + phosphate + 2 H(+) [RHEA:18633]
  hydrogencarbonate + NH4(+) + 2 ATP = carbamoyl phosphate + 2 ADP + phosphate + 2 H(+) [RHEA:18029]
  Cofactors: Mg(2+), Mn(2+)
  Function: Large subunit of the glutamine-dependent carbamoyl phosphate synthetase (CPSase). CPSase catalyzes the formation of carbamoyl phosphate from the ammonia moiety of glutamine, carbonate, and phosphate donated by ATP, constituting the first step of 2 biosynthetic pathways, one leading to arginine and/or urea and the other to pyrimidine nucleotides. The large subunit (synthetase) binds the substrates ammonia (free or transferred from glutamine from the small subunit), hydrogencarbonate and ATP and carries out an ATP-coupled ligase reaction, activating hydrogencarbonate by forming carboxy phosphate which reacts with ammonia to form carbamoyl phosphate.
  Evidence for the pathway: by sequence model
Step 2 of 3: Aspartate carbamoyltransferase catalytic subunit, gene pyrB (Nther_2765), UniProt B2A2U7, EC 2.1.3.2
  carbamoyl phosphate + L-aspartate = N-carbamoyl-L-aspartate + phosphate + H(+) [RHEA:20013]
  Evidence for the pathway: by sequence model

Sub-pathway: orotate from (S)-dihydroorotate (NAD(+) route)
Step 1 of 1: Dihydroorotate dehydrogenase B (NAD(+)), catalytic subunit, gene pyrD (Nther_2762), UniProt B2A2U4, EC 1.3.1.14
  (S)-dihydroorotate + NAD(+) = orotate + NADH + H(+) [RHEA:13513]
  Cofactors: FMN
  Location: Cytoplasm
  Function: Catalyzes the conversion of dihydroorotate to orotate with NAD(+) as electron acceptor.
